ModelSEED biochemistry: compounds

13-Hydroxygermacrone (cpd17617): formula C15H22O2, charge 0; SMILES C/C1=C/CC/C(C)=C/C/C(=C(\C)CO)C(=O)C1; InChIKey OYONKNQJEXRUQZ-PQDRPWSESA-N; KEGG C17491
Curcumenone (cpd17618): formula C15H22O2, charge 0; SMILES CC(=O)CC[C@@H]1[C@H]2CC(=C(C)C)C(=O)C[C@@]12C; InChIKey HUZJLWLCLJEXEL-NFAWXSAZSA-N; KEGG C17492
Curdione (cpd17619): formula C15H24O2, charge 0; SMILES C/C1=C/CC[C@H](C)C(=O)C[C@@H](C(C)C)C(=O)C1; InChIKey KDPFMRXIVDLQKX-ISGXEFFDSA-N; KEGG C17493
Turmerone (cpd17620): formula C15H22O, charge 0; SMILES CC(C)=CC(=O)C[C@H](C)C1=CCC(C)=CC1; InChIKey FZPYMZUVXJUAQA-ZDUSSCGKSA-N; KEGG C17494
(8)-Gingerol (cpd17621): formula C19H30O4, charge 0; SMILES CCCCCCC[C@H](O)CC(=O)CCc1ccc(O)c(OC)c1; InChIKey BCIWKKMTBRYQJU-INIZCTEOSA-N; synonyms [8]-Gingerol; KEGG C17495
(10)-Gingerol (cpd17622): formula C21H34O4, charge 0; SMILES CCCCCCCCC[C@H](O)CC(=O)CCc1ccc(O)c(OC)c1; InChIKey AIULWNKTYPZYAN-SFHVURJKSA-N; KEGG C17496
Zingerone (cpd17623): formula C11H14O3, charge 0; SMILES COc1cc(CCC(C)=O)ccc1O; InChIKey OJYLAHXKWMRDGS-UHFFFAOYSA-N; synonyms Vanillylacetone; Zingiberone; [0]-Paradol; KEGG C17497
Galanolactone (cpd17624): formula C20H30O3, charge 0; SMILES CC1(C)CCC[C@@]2(C)[C@H]1CC[C@@]1(CO1)[C@@H]2C/C=C1\CCOC1=O; InChIKey MBPTXJNHCBXMBP-SDIIOJARSA-N; synonyms (+)-Galanolactone; KEGG C17498
Notopterol (cpd17625): formula C21H22O5, charge 0; SMILES CC(C)=CC(O)C/C(C)=C/COc1c2ccoc2cc2oc(=O)ccc12; InChIKey BKIACVAZUKISOR-MKMNVTDBSA-N; KEGG C17499
Cyperenone (cpd17627): formula C15H22O, charge 0; SMILES CC1=C2CC3CCC(C)C2(CC1=O)C3(C)C; InChIKey GIGKXOAUYMWORB-UHFFFAOYSA-N; synonyms Cyperotundone; KEGG C17501
Sugetriol (cpd17628): formula C15H24O3, charge 0; SMILES CC1=C2[C@@H](O)[C@H]3C[C@H](O)[C@@H](C)C2(C[C@@H]1O)C3(C)C; InChIKey VHGXIMBEBNQFKD-FVBIHALLSA-N; KEGG C17502
Cnidilin (cpd17629): formula C17H16O5, charge 0; SMILES COc1c2occc2c(OCC=C(C)C)c2ccc(=O)oc12; InChIKey NNDOCYLWULORAM-UHFFFAOYSA-N; synonyms Isophellopterin; KEGG C17503
Sugeonol (cpd17630): formula C15H22O2, charge 0; SMILES CC1=C2[C@@H](O)[C@H]3CC[C@@H](C)C2(CC1=O)C3(C)C; InChIKey BOBZQUWDNGGBHD-PYXYLQBXSA-N; KEGG C17504
Cyperene (cpd17631): formula C15H24, charge 0; SMILES CC1=C2C[C@H]3CC[C@@H](C)[C@]2(CC1)C3(C)C; InChIKey RTBLDXVIGWSICW-JMSVASOKSA-N; synonyms (-)-Cyperene; (-)-cyperene; KEGG C17505; MetaCyc CPD-8812; reaction: Farnesyldiphosphate <=> PPi + Cyperene (rxn25033)
Sugeonyl acetate (cpd17632): formula C17H24O3, charge 0; SMILES CC(=O)O[C@@H]1C2=C(C)C(=O)CC23[C@H](C)CC[C@H]1C3(C)C; InChIKey FHGRIGPOCXOGPU-LUBMOKJXSA-N; KEGG C17506
Palmatoside G (cpd17633): formula C25H32O10, charge 0; SMILES C[C@@]12C[C@@H](c3ccoc3)OC(=O)[C@@H]1CC[C@@]1(CO[C@@H]3O[C@H](CO)[C@@H](O)[C@H](O)[C@H]3O)C(=O)C=CC[C@H]12; InChIKey YROXDMYKXGMKSM-YUOSKFACSA-N; KEGG C17507
Isocolumbin (cpd17634): formula C20H22O6, charge 0; SMILES C[C@]12C[C@H](c3ccoc3)OC(=O)[C@@H]1CC[C@@]1(C)[C@@H]2[C@@H]2C=C[C@@]1(O)C(=O)O2; InChIKey AALLCALQGXXWNA-VBFYFJBNSA-N; KEGG C17508
T-T dimer (cpd17635): formula C30H39N4O25P4R2, charge -5; synonyms Cyclobutadithymine (in DNA); Thymine dimer; cis-syn Thymine dimer; KEGG C17509; reaction: T-T dimer <=> Two thymine residues (in DNA) (rxn14210)
Two thymine residues (in DNA) (cpd17636): formula C30H39N4O25P4R2, charge -5; synonyms Two adjacent thymine residues (in DNA); KEGG C17510; reaction: T-T dimer <=> Two thymine residues (in DNA) (rxn14210)
N-Methylanthranilamide (cpd17637): formula C8H10N2O, charge 0; SMILES CNC(=O)c1ccccc1N; InChIKey KIMWOULVHFLJIU-UHFFFAOYSA-N; synonyms N-Methyl-2-aminobenzamide; KEGG C17512
4-o-Galloylbergenin (cpd17639): formula C21H20O13, charge 0; SMILES COc1c(O)cc2c(c1O)C1OC(CO)C(O)C(OC(=O)c3cc(O)c(O)c(O)c3)C1OC2=O; InChIKey QKSHSFQTWCKTFV-UHFFFAOYSA-N; KEGG C17514
CAP-A (cpd17640): formula C17H35NO, charge 0; SMILES CC(=O)NCCCCCCCCCCCCC(C)C; InChIKey AMLDBWWQKYLAHJ-UHFFFAOYSA-N; synonyms Capsi-amide; N-(13-Methyltetradecyl)acetamide; KEGG C17515
Capsianside A (cpd17641): formula C76H124O33, charge 0; SMILES C=CC(C)(CC/C=C(\C)CC/C=C(\C)C[C@@H](O)/C=C(\C)C(=O)O[C@H]1[C@H](OC[C@H]2O[C@@H](O[C@@H]3[C@@H](O)[C@H](C)O[C@@H](OC/C(C)=C\CC/C(C)=C/CC/C(C)=C/CCC(C)(C=C)O[C@@H]4O[C@H](CO)[C@@H](O)[C@H](O)[C@H]4O[C@@H]4O[C@H](CO)[C@@H](O)[C@H](O)[C@H]4O)[C@@H]3O)[C@H](O)[C@@H](O)[C@@H]2O)O[C@@H](C)[C@H](O)[C@H]1O)O[C@@H]1O[C@H](CO)[C@@H](O)[C@H](O)[C@H]1O; InChIKey KUPGGXGLYVOMMG-LABPGZLUSA-N; KEGG C17516
beta-Terpineol (cpd17642): formula C10H18O, charge 0; SMILES C=C(C)C1CCC(C)(O)CC1; InChIKey RUJPNZNXGCHGID-UHFFFAOYSA-N; KEGG C17517
gamma-Terpineol (cpd17643): formula C10H18O, charge 0; SMILES CC(C)=C1CCC(C)(O)CC1; InChIKey NNRLDGQZIVUQTE-UHFFFAOYSA-N; KEGG C17518
Amaroswerin (cpd17644): formula C29H30O14, charge 0; SMILES C=C[C@H]1[C@H](O[C@@H]2O[C@H](CO)[C@@H](O)[C@H](O)[C@H]2OC(=O)c2c(O)cc(O)cc2-c2cccc(O)c2)OC=C2C(=O)OCC[C@]21O; InChIKey UZYZCCWBBBCDAD-WCYQFIIKSA-N; KEGG C17519
11-o-Galloylbergenin (cpd17645): formula C21H20O13, charge 0; SMILES COc1c(O)cc2c(c1O)C1OC(COC(=O)c3cc(O)c(O)c(O)c3)C(O)C(O)C1OC2=O; InChIKey CDRRULDABVKKHU-UHFFFAOYSA-N; KEGG C17520
Mallotinic acid (cpd17646): formula C34H25O23, charge -1; SMILES O=C(O[C@@H]1O[C@@H]2COC(=O)c3cc(O)c(O)c(O)c3-c3c(cc(Oc4c(C(=O)[O-])cc(O)c(O)c4O)c(O)c3O)C(=O)O[C@H]([C@H]1O)[C@@H]2O)c1cc(O)c(O)c(O)c1; InChIKey AJIFASHLGBHDDS-GEFDNOIESA-M; KEGG C17521
Malloside (cpd17647): formula C29H44O9, charge 0; SMILES C[C@@H]1O[C@@H](O[C@H]2CC[C@@]3(C)[C@@H](CC[C@@H]4[C@@H]3[C@@H](O)C[C@]3(C)[C@@H](C5=CC(=O)OC5)CC[C@]43O)C2)[C@H](O)[C@H](O)[C@H]1O; InChIKey HFMLTKBZNAPPNY-CZJLSCGSSA-N; synonyms Mallogenin-3-o-alpha-L-rhamnopyranoside; KEGG C17522
Panoside (cpd17648): formula C29H44O10, charge 0; SMILES C[C@@H]1O[C@@H](O[C@H]2CC[C@@]3(CO)[C@@H](CC[C@@H]4[C@@H]3[C@@H](O)C[C@]3(C)[C@@H](C5=CC(=O)OC5)CC[C@]43O)C2)[C@H](O)[C@H](O)[C@H]1O; InChIKey ZHXZFMUKNSGMQD-UIQUTBOSSA-N; synonyms Panogenin-3-o-alpha-L-rhamnopyranoside; KEGG C17523
Coroglaucigenin-3-o-alpha-L-rhamnopyranoside (cpd17649): formula C29H44O9, charge 0; SMILES C[C@@H]1O[C@@H](O[C@H]2CC[C@@]3(CO)[C@@H](CC[C@@H]4[C@@H]3CC[C@]3(C)[C@@H](C5=CC(=O)OC5)CC[C@]43O)C2)[C@H](O)[C@H](O)[C@H]1O; InChIKey WPVGSIBYLZQSIK-GXMITZSZSA-N; KEGG C17524
Corotoxigenin-3-o-alpha-L-rhamnopyranoside (cpd17650): formula C29H42O9, charge 0; SMILES C[C@@H]1O[C@@H](O[C@H]2CC[C@@]3(C=O)[C@@H](CC[C@@H]4[C@@H]3CC[C@]3(C)[C@@H](C5=CC(=O)OC5)CC[C@]43O)C2)[C@H](O)[C@H](O)[C@H]1O; InChIKey QITDIWRKOXBKAM-GXMITZSZSA-N; KEGG C17525
Boivinide A (cpd17651): formula C36H54O14, charge 0; SMILES CO[C@@H]1[C@@H](O)[C@H](O[C@H]2CC[C@@]3(C=O)[C@@H](CC[C@@H]4[C@@H]3CC[C@]3(C)[C@@H](C5=CC(=O)OC5)CC[C@]43O)C2)O[C@H](C)[C@@H]1O[C@@H]1O[C@H](CO)[C@@H](O)[C@H](O)[C@H]1O; InChIKey SPNFRQDQOJKTSQ-DXVOJEDXSA-N; synonyms Corotoxigenin-3-O-beta-D-glucopyranosyl-(1->4)-alpha-L-rhamnopyranoside; Corotoxigenin-3-O-beta-D-glucopyranosyl-(1->4)-beta-D-digitalopyranoside; KEGG C17526
Rengyol (cpd17652): formula C8H16O3, charge 0; SMILES OCC[C@]1(O)CC[C@@H](O)CC1; InChIKey TWORTZAXDSRCIT-OCAPTIKFSA-N; KEGG C17527
beta-Hydroxyacteoside (cpd17653): formula C29H36O16, charge 0; SMILES C[C@@H]1O[C@@H](O[C@@H]2[C@@H](O)[C@H](OCC(O)c3ccc(O)c(O)c3)O[C@H](CO)[C@H]2OC(=O)/C=C/c2ccc(O)c(O)c2)[C@H](O)[C@H](O)[C@H]1O; InChIKey XDAXWJHQKZRSEY-XHJPSFMXSA-N; KEGG C17528
(-)-Pinoresinol glucoside (cpd17654): formula C26H32O11, charge 0; SMILES COc1cc([C@@H]2OC[C@@H]3[C@H]2CO[C@H]3c2ccc(O[C@@H]3O[C@H](CO)[C@@H](O)[C@H](O)[C@H]3O)c(OC)c2)ccc1O; InChIKey QLJNETOQFQXTLI-JKUDBEEXSA-N; KEGG C17529
Plantagoside (cpd17656): formula C21H22O12, charge 0; SMILES O=C1C[C@@H](c2cc(O)c(O)c(O[C@@H]3O[C@H](CO)[C@@H](O)[C@H](O)[C@H]3O)c2)Oc2cc(O)cc(O)c21; InChIKey SNFFBROYEDWRGB-NHXQFOETSA-N; KEGG C17531
Metoxadiazone (cpd17657): formula C10H10N2O4, charge 0; SMILES COc1nn(-c2ccccc2OC)c(=O)o1; InChIKey LTMQQEMGRMBUSL-UHFFFAOYSA-N; KEGG C17532
Gambirtannine (cpd17658): formula C21H18N2O2, charge 0; SMILES COC(=O)c1cccc2c1C=C1c3[nH]c4ccccc4c3CCN1C2; InChIKey XXMFILHAOYZMSG-UHFFFAOYSA-N; KEGG C17533
Cylindrin (cpd17659): formula C31H52O, charge 0; SMILES CO[C@H]1CC[C@]2(C)C3=CC[C@]4(C)[C@H]5CC[C@@H](C(C)C)[C@]5(C)CC[C@@]4(C)[C@@H]3CC[C@H]2C1(C)C; InChIKey MRNPHCMRIQYRFU-UWAWSDATSA-N; KEGG C17534
Aplotaxene (cpd17660): formula C17H28, charge 0; SMILES C=CCCCCC/C=C\C/C=C\C/C=C\CC; InChIKey JXRNMQDTJAQLAQ-UTZXOHNXSA-N; KEGG C17535
Sibiricoside A (cpd17661): formula C57H94O28, charge 0; SMILES COC1(CCC(C)COC2OC(CO)C(O)C(O)C2O)OC2CC3C4CC=C5CC(OC6OC(CO)C(OC7OC(CO)C(O)C(OC8OCC(O)C(O)C8O)C7OC7OC(CO)C(O)C(O)C7O)C(O)C6O)CCC5(C)C4CCC3(C)C2C1C; InChIKey OTWKACNCVAYEGM-UHFFFAOYSA-N; KEGG C17536
Sibiricoside B (cpd17662): formula C50H80O24, charge 0; SMILES CC1COC2(OC3CC4(O)C5CC=C6CC(OC7OC(CO)C(OC8OC(CO)C(O)C(OC9OCC(O)C(O)C9O)C8OC8OC(CO)C(O)C(O)C8O)C(O)C7O)CCC6(C)C5CCC4(C)C3C2C)C(O)C1; InChIKey QURPLLAPNURGHG-UHFFFAOYSA-N; KEGG C17537
Cimigenol (cpd17663): formula C30H48O5, charge 0; SMILES C[C@@H]1C[C@@H]2O[C@@]3(O[C@@H]2C(C)(C)O)[C@H](O)[C@@]2(C)[C@@H]4CC[C@H]5C(C)(C)[C@@H](O)CC[C@@]56C[C@@]46CC[C@]2(C)[C@@H]13; InChIKey CNBHUROFMYCHGI-ZOJSNPSCSA-N; KEGG C17538
Chikusetsusaponin III (cpd17664): formula C47H80O17, charge 0; SMILES CC(C)=CCC[C@](C)(O)[C@H]1CC[C@]2(C)[C@@H]1[C@H](O)C[C@@H]1[C@@]3(C)CC[C@H](O[C@@H]4O[C@H](CO[C@@H]5OC[C@@H](O)[C@H](O)[C@H]5O)[C@@H](O)[C@H](O)[C@H]4O[C@@H]4O[C@H](CO)[C@@H](O)[C@H](O)[C@H]4O)C(C)(C)[C@@H]3CC[C@]12C; InChIKey ZICDJKZDHVLVOD-HUGMCNGHSA-N; KEGG C17539, G00588
Araloside A (cpd17665): formula C47H73O18, charge -1; SMILES CC1(C)CC[C@]2(C(=O)O[C@@H]3O[C@H](CO)[C@@H](O)[C@H](O)[C@H]3O)CC[C@]3(C)C(=CC[C@@H]4[C@@]5(C)CC[C@H](O[C@@H]6O[C@H](C(=O)[O-])[C@@H](O[C@@H]7O[C@@H](CO)[C@H](O)[C@H]7O)[C@H](O)[C@H]6O)C(C)(C)[C@@H]5CC[C@]43C)[C@@H]2C1; InChIKey KQSFNXMDCOFFGW-GNDIVNLPSA-M; synonyms Chikusetsusaponin IV; KEGG C17540
Ginsenoside Ro (cpd17668): formula C48H75O19, charge -1; SMILES CC1(C)CC[C@]2(C(=O)O[C@@H]3O[C@H](CO)[C@@H](O)[C@H](O)[C@H]3O)CC[C@]3(C)C(=CC[C@@H]4[C@@]5(C)CC[C@H](O[C@@H]6O[C@H](C(=O)[O-])[C@@H](O)[C@H](O)[C@H]6O[C@@H]6O[C@H](CO)[C@@H](O)[C@H](O)[C@H]6O)C(C)(C)[C@@H]5CC[C@]43C)[C@@H]2C1; InChIKey NFZYDZXHKFHPGA-QQHDHSITSA-M; synonyms Chikusetsusaponin V; KEGG C17543; MetaCyc CPD-15576; reaction: oleanolate 3-O-beta-D-glucoside => Ginsenoside Ro (rxn46714)
Chikusetsusaponin Ia (cpd17669): formula C41H70O12, charge 0; SMILES CC(C)=CCCC(C)(O)C1CCC2(C)C1C(O)CC1C3(C)CCC(OC4OC(COC5OCC(O)C(O)C5O)C(O)C(O)C4O)C(C)(C)C3CCC12C; InChIKey DGSOBIYFLJXVQZ-UHFFFAOYSA-N; synonyms Alangionoside; Epilucumin; Neohancoside; Primeveroside; KEGG C17544, G00322
Chikusetsusaponin Ib (cpd17670): formula C47H73O18, charge -1; SMILES CC1(C)CC[C@]2(C(=O)[O-])CC[C@]3(C)C(=CC[C@@H]4[C@@]5(C)CC[C@H](O[C@@H]6O[C@H](C(=O)O[C@@H]7O[C@H](CO)[C@@H](O)[C@H](O)[C@H]7O)[C@@H](O[C@@H]7O[C@@H](CO)[C@H](O)[C@H]7O)[C@H](O)[C@H]6O)C(C)(C)[C@@H]5CC[C@]43C)[C@@H]2C1; InChIKey CGEOMQZMNZQKNQ-GNDIVNLPSA-M; KEGG C17545
Akeboside Stf (cpd17671): formula C47H75O17, charge -1; SMILES C[C@@H]1O[C@@H](OC[C@H]2O[C@@H](O[C@H]3[C@H](O[C@H]4CC[C@@]5(C)[C@@H](CC[C@]6(C)[C@@H]5CC=C5[C@@H]7CC(C)(C)CC[C@]7(C(=O)[O-])CC[C@]56C)[C@]4(C)CO)OC[C@H](O)[C@@H]3O)[C@H](O)[C@@H](O)[C@@H]2O)[C@H](O)[C@H](O)[C@H]1O; InChIKey BRIHTFKSRHIMNT-SUJUNPSQSA-M; KEGG C17546
Akeboside Std (cpd17672): formula C41H65O13, charge -1; SMILES CC1(C)CC[C@]2(C(=O)[O-])CC[C@]3(C)C(=CC[C@@H]4[C@@]5(C)CC[C@H](O[C@@H]6OC[C@H](O)[C@H](O)[C@H]6O[C@@H]6O[C@H](CO)[C@@H](O)[C@H](O)[C@H]6O)[C@@](C)(CO)[C@@H]5CC[C@]43C)[C@@H]2C1; InChIKey RROGHRHLBLVQSG-UUWFFIQNSA-M; synonyms Akebia saponin C; Cauloside C; KEGG C17547
Akeboside Ste (cpd17673): formula C47H75O16, charge -1; SMILES C[C@@H]1O[C@@H](OC[C@H]2O[C@@H](O[C@H]3[C@H](O[C@H]4CC[C@]5(C)[C@H]6CC=C7[C@@H]8CC(C)(C)CC[C@]8(C(=O)[O-])CC[C@@]7(C)[C@]6(C)CC[C@H]5C4(C)C)OC[C@H](O)[C@@H]3O)[C@H](O)[C@@H](O)[C@@H]2O)[C@H](O)[C@H](O)[C@H]1O; InChIKey PVIHUXKVGLMWEM-UYGRZQOISA-M; KEGG C17548